Compound: Eleutheroside A
KEGG compound C20785
Also called: Sitogluside; beta-Sitosterol D-glucoside

Properties
Formula: C35H60O6
Exact mass: 576.4390
Mol weight: 576.85

Classification
Glycosides > O-glycosides > Saponins > Steroid

Comment
Same as: D05848

Cross-references
CAS: 474-58-8
PubChem: 254741252
